Organism: Escherichia coli O45:K1 (strain S88 / ExPEC)

Member: Glutarate 2-hydroxylase, gene glaH (ECS88_2923), UniProt B7MJS0, EC 1.14.11.64
  glutarate + 2-oxoglutarate + O2 => (S)-2-hydroxyglutarate + succinate + CO2 [RHEA:13821]
  Cofactors: Fe(2+)
  Function: Acts as an alpha-ketoglutarate-dependent dioxygenase catalyzing hydroxylation of glutarate (GA) to L-2-hydroxyglutarate (L2HG). Functions in a L-lysine degradation pathway that proceeds via cadaverine, glutarate and L-2-hydroxyglutarate.
  Evidence for the pathway: by sequence model
Member: Gamma-aminobutyraldehyde dehydrogenase, gene patD (ECS88_1538), UniProt B7MMS8, EC 1.2.1.19, 1.2.1.-
  4-aminobutanal + NAD(+) + H2O => 4-aminobutanoate + NADH + 2 H(+) [RHEA:19105]
  5-aminopentanal + NAD(+) + H2O => 5-aminopentanoate + NADH + 2 H(+) [RHEA:61632]
  Function: Catalyzes the oxidation 4-aminobutanal (gamma-aminobutyraldehyde) to 4-aminobutanoate (gamma-aminobutyrate or GABA). This is the second step in one of two pathways for putrescine degradation, where putrescine is converted into 4-aminobutanoate via 4-aminobutanal. Also functions as a 5-aminopentanal dehydrogenase in a a L-lysine degradation pathway to succinate that proceeds via cadaverine, glutarate and L-2-hydroxyglutarate.
  Evidence for the pathway: by sequence model

Pathway: Amino-acid degradation in Escherichia coli O45:K1 (strain S88 / ExPEC).
